OptFlux repository model iRR1083: Alternate Carbon Metabolism
Organism: Salmonella enterica subsp. enterica serovar Typhimurium str. LT2
123 reactions and 119 genes.

1. 2 dehydro D gluconate reductase NADH
   2 Dehydro D gluconate + H + Nicotinamide adenine dinucleotide reduced -> D Gluconate + Nicotinamide adenine dinucleotide  (cytosol)
   Genes: yiaE [STM3646]

2. 5 dehydro D gluconate reductase, EC 1.1.1.69
   5 Dehydro D gluconate + H + Nicotinamide adenine dinucleotide phosphate reduced <-> D Gluconate + Nicotinamide adenine dinucleotide phosphate  (cytosol)
   Genes: idnO [STM4483]

3. 2 dehydro D gluconate reductase NADPH, EC 1.1.1.215
   2 Dehydro D gluconate + H + Nicotinamide adenine dinucleotide phosphate reduced -> D Gluconate + Nicotinamide adenine dinucleotide phosphate  (cytosol)
   Genes: yiaE [STM3646]

4. arabinose 5 phosphate isomerase, EC 5.3.1.13
   D Ribulose 5 phosphate <-> D Arabinose 5 phosphate  (cytosol)
   Genes: yrbH [STM3315]

5. N Acetylneuraminate lyase, EC 4.1.3.3
   N Acetylneuraminate -> N Acetyl D mannosamine + Pyruvate  (cytosol)
   Genes: nanA [STM3339]

6. 2 aminoethylphosphonate pyruvate transaminase, EC 2.6.1.37
   2 Aminoethyl phosphonate + Pyruvate <-> L Alanine + phosphonoacetaldehyde  (cytosol)
   Genes: phnW [STM0431]

7. Phosphonoacetaldehyde hydrolase
   H2O + phosphonoacetaldehyde -> Acetaldehyde + Phosphate  (cytosol)
   Genes: phnX [STM0432]

8. 2 dehydro 3 deoxy 6 phosphogalactonate aldolase, EC 4.1.2.21
   2 Dehydro 3 deoxy D galactonate 6 phosphate <-> Glyceraldehyde 3 phosphate + Pyruvate  (cytosol)

9. Tagatose bisphosphate aldolase, EC 4.1.2.40
   D Tagatose 1 6 biphosphate <-> Dihydroxyacetone phosphate + Glyceraldehyde 3 phosphate  (cytosol)
   Genes: STM3253

10. L fuculose 1 phosphate aldolase, EC 4.1.2.17
   L Fuculose 1 phosphate <-> Dihydroxyacetone phosphate + L Lactaldehyde  (cytosol)
   Genes: fucA [STM2974]

11. glycerol 3 phosphate dehydrogenase NADP, EC 1.1.1.94
   sn Glycerol 3 phosphate + Nicotinamide adenine dinucleotide phosphate <-> Dihydroxyacetone phosphate + H + Nicotinamide adenine dinucleotide phosphate reduced  (cytosol)
   Genes: gpsA [STM3700]

12. Rhamnulose 1 phosphate aldolase, EC 4.1.2.19
   L Rhamnulose 1 phosphate <-> Dihydroxyacetone phosphate + L Lactaldehyde  (cytosol)
   Genes: rhaD [STM4045]

13. lacaldehyde reductase, EC 1.1.1.77
   H + L Lactaldehyde + Nicotinamide adenine dinucleotide reduced <-> S Propane 1 2 diol + Nicotinamide adenine dinucleotide  (cytosol)
   Genes: fucO [STM2973]

14. Propanediol dehydratase, EC 4.2.1.28
   S Propane 1 2 diol -> H2O + Propanal  (cytosol)
   Genes: pduC [STM2040] and pduD [STM2041] and pduE [STM2042]

15. alcohol dehydrogenase propanol NAD, EC 1.1.1.1
   H + Nicotinamide adenine dinucleotide reduced + Propanal -> Nicotinamide adenine dinucleotide + Propanol  (cytosol)
   Genes: pduQ [STM2052]

16. methylmalonate semialdehyde dehydrogenase propanol, EC 1.2.1.27
   Coenzyme A + Nicotinamide adenine dinucleotide + Propanal -> H + Nicotinamide adenine dinucleotide reduced + Propanoyl CoA  (cytosol)
   Genes: pduP [STM2051]

17. 2 methylcitrate synthase, EC 4.1.3.31
   H2O + Oxaloacetate + Propanoyl CoA -> 2 Hydroxybutane 1 2 3 tricarboxylate + Coenzyme A + H  (cytosol)
   Genes: prpC [STM0369]

18. 2 methylcitrate dehydratase, EC 4.2.1.79
   2 Hydroxybutane 1 2 3 tricarboxylate -> cis 2 Methylaconitate + H2O  (cytosol)
   Genes: prpD [STM0370]

19. 2 methylisocitrate hydratase, EC 4.2.1.99
   cis 2 Methylaconitate + H2O -> Methylisocitrate  (cytosol)
   Genes: acnB [STM0158]

20. methylisocitrate lyase, EC 4.1.3.30
   Methylisocitrate <-> Pyruvate + Succinate  (cytosol)
   Genes: prpB [STM0368]

21. Propanoyl CoA succinate CoA transferase, EC 2.8.3.1
   Propanoyl CoA + Succinate -> Propionate + Succinyl CoA  (cytosol)
   Genes: STM3118

22. acetate CoA ligase ADP forming, EC 6.2.1.13
   ATP + Coenzyme A + Propionate -> ADP + Phosphate + Propanoyl CoA  (cytosol)
   Genes: acs [STM4275] or prpE [STM0371]

23. Phosphate acetyltransferase
   Phosphate + Propanoyl CoA <-> Coenzyme A + Propanoyl phosphate  (cytosol)
   Genes: pta [STM2338]

24. Propionate kinase
   ADP + Propanoyl phosphate <-> ATP + Propionate  (cytosol)
   Genes: tdcD [STM3242] or ackA [STM2337] or pduW [STM2057]

25. L arabinose isomerase, EC 5.3.1.4
   L Arabinose <-> L Ribulose  (cytosol)
   Genes: araA [STM0102]

26. L ribulokinase L ribulose, EC 2.7.1.16
   ATP + L Ribulose -> ADP + H + L Ribulose 5 phosphate  (cytosol)
   Genes: araB [STM0103]

27. L ribulose phosphate 4 epimerase, EC 5.1.3.4
   L Ribulose 5 phosphate <-> D Xylulose 5 phosphate  (cytosol)
   Genes: araD [STM0101] or sgbE [STM3677] or sgaE [STM4388]

28. L ascorbate 6 phosphate lactonase, EC 3.1.1, 3.1.1.-
   L ascorbate 6 phosphate + H2O -> 3 keto L gulonate 6 phosphate + H  (cytosol)
   Genes: yjfR [STM4382]

29. 3 keto L gulonate 6 phosphate decarboxylase, EC 4.1.1.85
   3 keto L gulonate 6 phosphate + H -> CO2 + L Xylulose 5 phosphate  (cytosol)
   Genes: sgaH [STM4386] or sgbH [STM3675]

30. L xylulose 5 phosphate 3 epimerase, EC 5.-.-.-, 5.1.3.22
   L Xylulose 5 phosphate -> L Ribulose 5 phosphate  (cytosol)
   Genes: sgaU [STM4387]

31. chitobiose 6 phosphate hydrolase
   chitobiose 6 phosphate + H2O -> N Acetyl D glucosamine + N Acetyl D glucosamine 6 phosphate  (cytosol)
   Genes: celF [STM1316]

32. N acetylglucosamine 6 phosphate deacetylase, EC 3.5.1.25
   N Acetyl D glucosamine 6 phosphate + H2O -> Acetate + D Glucosamine 6 phosphate  (cytosol)
   Genes: nagA [STM0683]

33. glucosamine 6 phosphate deaminase, EC 3.5.99.6
   D Glucosamine 6 phosphate + H2O -> D Fructose 6 phosphate + Ammonium  (cytosol)
   Genes: nagB [STM0684]

34. mannitol 1 phosphate 5 dehydrogenase, EC 1.1.1.17
   D Mannitol 1 phosphate + Nicotinamide adenine dinucleotide <-> D Fructose 6 phosphate + H + Nicotinamide adenine dinucleotide reduced  (cytosol)
   Genes: mtlD [STM3686]

35. mannose 6 phosphate isomerase, EC 5.3.1.8
   D Mannose 6 phosphate <-> D Fructose 6 phosphate  (cytosol)
   Genes: manA [STM1467]

36. sorbitol 6 phosphate dehydrogenase, EC 1.1.1.140
   Nicotinamide adenine dinucleotide + D Sorbitol 6 phosphate <-> D Fructose 6 phosphate + H + Nicotinamide adenine dinucleotide reduced  (cytosol)
   Genes: srlD [STM2835]

37. 2 5 diketo D gluconate reductase
   2 5 diketo D gluconate + H + Nicotinamide adenine dinucleotide phosphate reduced -> 2 Dehydro L gulonate + Nicotinamide adenine dinucleotide phosphate  (cytosol)
   Genes: yqhE [STM3165] or yafB [STM0255]

38. 2 dehydro L gulonate reductase NADH
   2 Dehydro L gulonate + H + Nicotinamide adenine dinucleotide reduced -> L Idonate + Nicotinamide adenine dinucleotide  (cytosol)
   Genes: yiaE [STM3646]

39. L idonate 5 dehydrogenase, EC 1.1.1.264, 1.1.1.366
   5 Dehydro D gluconate + H + Nicotinamide adenine dinucleotide reduced <-> L Idonate + Nicotinamide adenine dinucleotide  (cytosol)
   Genes: idnD [STM4484]

40. 2 dehydro L gulonate reductase NADPH
   2 Dehydro L gulonate + H + Nicotinamide adenine dinucleotide phosphate reduced -> L Idonate + Nicotinamide adenine dinucleotide phosphate  (cytosol)
   Genes: yiaE [STM3646]

41. 2 5 diketo D gluconate reductase NADH
   2 5 diketo D gluconate + H + Nicotinamide adenine dinucleotide reduced -> 5 Dehydro D gluconate + Nicotinamide adenine dinucleotide  (cytosol)
   Genes: yiaE [STM3646]

42. L indonate 5 dehydrogenase NADP, EC 1.1.1.264
   5 Dehydro D gluconate + H + Nicotinamide adenine dinucleotide phosphate reduced -> L Idonate + Nicotinamide adenine dinucleotide phosphate  (cytosol)
   Genes: idnD [STM4484]

43. 2 5 diketo D gluconate reductase NADPH, EC 1.1.1, 1.1.1.215
   2 5 diketo D gluconate + H + Nicotinamide adenine dinucleotide phosphate reduced -> 5 Dehydro D gluconate + Nicotinamide adenine dinucleotide phosphate  (cytosol)
   Genes: yiaE [STM3646]

44. 2 3 dioxo L gulonate reductase, EC 1.1.1.130
   2 3 Dioxo L gulonate + H + Nicotinamide adenine dinucleotide reduced -> 3 Dehydro L gulonate + Nicotinamide adenine dinucleotide  (cytosol)
   Genes: yiaK [STM3668]

45. Deoxyribokinase, EC 2.7.1.15
   ATP + Deoxyribose -> 2 Deoxy D ribose 5 phosphate + ADP + H  (cytosol)
   Genes: STM3793

46. deoxyribose phosphate aldolase, EC 4.1.2.4
   2 Deoxy D ribose 5 phosphate -> Acetaldehyde + Glyceraldehyde 3 phosphate  (cytosol)
   Genes: deoC [STM4567]

47. phosphopentomutase deoxyribose, EC 5.4.2.7
   2 Deoxy D ribose 1 phosphate <-> 2 Deoxy D ribose 5 phosphate  (cytosol)
   Genes: deoB [STM4569]

48. D tartrate dehydratase, EC 4.2.1.32
   D Tartrate -> H2O + Oxaloacetate  (cytosol)

49. fructose 1 phosphate kinase, EC 2.7.1.56
   ATP + D Fructose 1 phosphate -> ADP + D Fructose 1 6 bisphosphate + H  (cytosol)
   Genes: STM3254 or fruK [STM2205]

50. L fucose isomerase, EC 5.3.1.25
   L Fucose <-> L fuculose  (cytosol)
   Genes: fucI [STM2976]

51. L fuculokinase, EC 2.7.1.51
   ATP + L fuculose -> ADP + L Fuculose 1 phosphate + H  (cytosol)
   Genes: fucK [STM2977]

52. galactarate dehydratase, EC 4.2.1.42
   D Galactarate -> 5 Dehydro 4 deoxy D glucarate + H2O  (cytosol)
   Genes: garD [STM3250]

53. 5 dehydro 4 deoxyglucarate aldolase, EC 4.1.2.20
   5 Dehydro 4 deoxy D glucarate -> 2 Hydroxy 3 oxopropanoate + Pyruvate  (cytosol)
   Genes: garL [STM3249]

54. hydroxypyruvate isomerase, EC 5.3.1.22
   Hydroxypyruvate <-> 2 Hydroxy 3 oxopropanoate  (cytosol)
   Genes: gip [STM0518]

55. galactonate dehydratase, EC 4.2.1.6
   D Galactonate -> 2 Dehydro 3 deoxy D galactonate + H2O  (cytosol)
   Genes: dgoA [STM3828]

56. 2 dehydro 3 deoxygalactonokinase, EC 2.7.1.58
   2 Dehydro 3 deoxy D galactonate + ATP -> 2 Dehydro 3 deoxy D galactonate 6 phosphate + ADP + H  (cytosol)
   Genes: dgoK [STM3829]

57. a galactosidase melibiose, EC 3.2.1.22
   H2O + Mellibiose -> D Galactose + D Glucose  (cytosol)
   Genes: melA [STM4298]

58. galactokinase, EC 2.7.1.6
   ATP + D Galactose <-> ADP + alpha D Galactose 1 phosphate + H  (cytosol)
   Genes: galK [STM0774]

59. UDPglucose hexose 1 phosphate uridylyltransferase, EC 2.7.7.12
   alpha D Galactose 1 phosphate + UDPglucose <-> D Glucose 1 phosphate + UDPgalactose  (cytosol)
   Genes: galT [STM0775]

60. phosphoglucomutase, EC 5.4.2.2
   D Glucose 1 phosphate <-> D Glucose 6 phosphate  (cytosol)
   Genes: pgm [STM0698]

61. alpha alpha trehalose phosphate synthase UDP forming, EC 2.4.1.15
   D Glucose 6 phosphate + UDPglucose -> H + alpha alpha Trehalose 6 phosphate + UDP  (cytosol)
   Genes: otsA [STM1928]

62. trehalose 6 phosphate hydrolase, EC 3.2.1.93
   H2O + alpha alpha Trehalose 6 phosphate -> D Glucose 6 phosphate + D Glucose  (cytosol)
   Genes: treC [STM4453]

63. trehalose phosphatase, EC 3.1.3.12
   H2O + alpha alpha Trehalose 6 phosphate -> Phosphate + Trehalose  (cytosol)
   Genes: otsB [STM1929]

64. alpha alpha trehalase, EC 3.2.1.28
   H2O + Trehalose -> 2 D Glucose  (cytosol)
   Genes: treF [STM3603]

65. UDPglucose 4 epimerase, EC 5.1.3.2
   UDPglucose <-> UDPgalactose  (cytosol)
   Genes: galE [STM0776]

66. glucarate dehydratase, EC 4.2.1.40
   D Glucarate -> 5 Dehydro 4 deoxy D glucarate + H2O  (cytosol)
   Genes: ygcY [STM2961] or gudD [STM2960]

67. Galactitol 1 phosphate dehydrogenase, EC 1.1.1.251, 1.1.1.
   Galactitol 1 phosphate + Nicotinamide adenine dinucleotide <-> H + Nicotinamide adenine dinucleotide reduced + D Tagatose 6 phosphate  (cytosol)
   Genes: STM3261

68. Phosphofructokinase, EC 2.7.1.11
   ATP + D Tagatose 6 phosphate -> ADP + H + D Tagatose 1 6 biphosphate  (cytosol)
   Genes: STM3257 or pfkB [STM1326]

69. Glycerol dehydrogenase, EC 1.1.1.6
   Glycerol + Nicotinamide adenine dinucleotide -> Dihydroxyacetone + H + Nicotinamide adenine dinucleotide reduced  (cytosol)
   Genes: STM3529 or gldA [STM4108]

70. Glycolate dehydrogenase NADP
   Glyoxylate + H + Nicotinamide adenine dinucleotide phosphate reduced <-> Glycolate + Nicotinamide adenine dinucleotide phosphate  (cytosol)
   Genes: ycdW [STM1135] or yiaE [STM3646]

71. glycerol kinase, EC 2.7.1.30
   ATP + Glycerol -> ADP + sn Glycerol 3 phosphate + H  (cytosol)
   Genes: glpK [STM4086]

72. glucuronate isomerase D glucuronate, EC 5.3.1.12
   D Glucuronate <-> D Fructuronate  (cytosol)
   Genes: STM3137

73. Mannonate oxidoreductase, EC 1.1.1.57
   D Mannonate + Nicotinamide adenine dinucleotide <-> D Fructuronate + H + Nicotinamide adenine dinucleotide reduced  (cytosol)
   Genes: STM3136

74. 3 hydroxyisobutyrate dehydrogenase, EC 1.1.1.31
   3 Hydroxy 2 methylpropanoate + Nicotinamide adenine dinucleotide -> 2 Methyl 3 oxopropanoate + H + Nicotinamide adenine dinucleotide reduced  (cytosol)
   Genes: ygbJ [STM2918]

75. methylmalonate semialdehyde dehydrogenase, EC 1.2.1.27
   2 Methyl 3 oxopropanoate + Coenzyme A + Nicotinamide adenine dinucleotide -> CO2 + Nicotinamide adenine dinucleotide reduced + Propanoyl CoA  (cytosol)
   Genes: STM4421

76. 4 hydroxyphenylacetate 3 monooxygenase, EC 1.14.14.9
   4 Hydroxyphenylacetate + H + Nicotinamide adenine dinucleotide reduced + O2 -> 3 4 Dihydroxyphenylacetate + H2O + Nicotinamide adenine dinucleotide  (cytosol)
   Genes: hpaB [STM1099] and hpaC [STM1098]

77. 3 4 dihydroxyphenylacetate 2 3 dioxygenase, EC 1.13.11.15
   3 4 Dihydroxyphenylacetate + O2 -> 5 Carboxymethyl 2 hydroxymuconate semialdehyde + H  (cytosol)
   Genes: hpaD [STM1103]

78. 5 carboxymethyl 2 hydroxymuconic semialdehyde dehydrogenase, EC 1.1.1.312, 1.2.1.60
   5 Carboxymethyl 2 hydroxymuconate semialdehyde + H2O + Nicotinamide adenine dinucleotide -> 5 Carboxymethyl 2 hydroxymuconate + 2 H + Nicotinamide adenine dinucleotide reduced  (cytosol)
   Genes: hpaE [STM1102]

79. 5 carboxymethyl 2 hydroxymuconate Delta isomerase, EC 5.3.3.10
   5 Carboxymethyl 2 hydroxymuconate <-> 5 Carboxy 2 oxohept 3 enedioate  (cytosol)
   Genes: hpaF [STM1104]

80. 5 Oxopent 3 ene 1 2 5 tricarboxylate carboxy lyase
   5 Carboxy 2 oxohept 3 enedioate + H -> 2 Hydroxyhepta 2 4 dienedioate + CO2  (cytosol)
   Genes: hpaG [STM1101]

81. 2 hydroxyhepta 2 4 diene 1 7 dioate isomerase
   2 Hydroxyhepta 2 4 dienedioate <-> 2 Oxohept 3 ene 1 7 dioate  (cytosol)
   Genes: hpaG [STM1101]

82. 2 oxo hept 3 ene 1 7 dioate hydratase, EC 4.2.1.-
   2 Oxohept 3 ene 1 7 dioate + H2O -> 2 4 Dihydroxyhept 2 enedioate  (cytosol)
   Genes: hpaH [STM1105]

83. 2 4 dihydroxyhept 2 ene 1 7 dioic acid aldolase, EC 4.1.2, 4.1.2.52
   2 4 Dihydroxyhept 2 enedioate -> Pyruvate + Succinic semialdehyde  (cytosol)
   Genes: hpaI [STM1106] and STM2289

84. hydroxypyruvate reductase, EC 1.1.1.81
   H + Hydroxypyruvate + Nicotinamide adenine dinucleotide phosphate reduced -> R Glycerate + Nicotinamide adenine dinucleotide phosphate  (cytosol)
   Genes: ycdW [STM1135] or yiaE [STM3646]

85. 5 keto 4 deoxyuronate isomerase
   4 Deoxy L threo 5 hexosulose uronate -> 2 5 Diketo 3 deoxy D gluconate  (cytosol)
   Genes: kduI [STM3018]

86. 2 deoxy D gluconate 3 dehydrogenase
   2 5 Diketo 3 deoxy D gluconate + H + Nicotinamide adenine dinucleotide reduced -> 2 Dehydro 3 deoxy D gluconate + Nicotinamide adenine dinucleotide  (cytosol)
   Genes: kduD [STM3017]

87. 2 dehydro 3 deoxygluconokinase, EC 2.7.1.45
   2 Dehydro 3 deoxy D gluconate + ATP -> 2 Dehydro 3 deoxy D gluconate 6 phosphate + ADP + H  (cytosol)
   Genes: kdgK [STM3612]

88. L lyxose isomerase
   L Xylulose <-> L Lyxose  (cytosol)
   Genes: rhaA [STM4046]

89. L xylulose kinase, EC 2.7.1.53
   ATP + L Xylulose -> ADP + H + L Xylulose 5 phosphate  (cytosol)
   Genes: lyxK [STM3674]

90. L Lactate dehydrogenase ubiquinone, EC 1.1.2.3
   L Lactate + Ubiquinone 8 -> Pyruvate + Ubiquinol 8  (cytosol)
   Genes: lldD [STM3694]

91. L Lactate dehydrogenase menaquinone, EC 1.1.2.3
   L Lactate + Menaquinone 8 -> Menaquinol 8 + Pyruvate  (cytosol)
   Genes: lldD [STM3694]

92. myo inositol 1 phosphatase, EC 3.1.3.25
   H2O + 1D myo Inositol 1 phosphate -> myo Inositol + Phosphate  (cytosol)
   Genes: suhB [STM2546]

93. Ketoinositol reductase, EC 1.1.1.18
   myo Inositol + Nicotinamide adenine dinucleotide phosphate <-> 2 Inosose + H + Nicotinamide adenine dinucleotide phosphate reduced  (cytosol)
   Genes: STM4433 or STM4425

94. 2 Inosose dehydratase, EC 4.2.1.44
   2 Inosose -> D 2 3 Diketo 4 deoxy epi inositol + H2O  (cytosol)

95. D 2 3 Diketo 4 deoxy epi inositol dehydratase, EC 3.7.1
   D 2 3 Diketo 4 deoxy epi inositol + H2O -> 2 Deoxy 5 keto D gluconic acid + H  (cytosol)

96. 2 Deoxy 5 Keto D gluconate kinase, EC 2.7.1.92
   ATP + 2 Deoxy 5 keto D gluconic acid -> ADP + 2 Deoxy 5 keto D gluconic acid 6 phosphate + H  (cytosol)
   Genes: STM4420

97. 2 Deoxy 5 keto D gluconate 6 phosphate aldolase, EC 4.1.2.29
   2 Deoxy 5 keto D gluconic acid 6 phosphate -> Dihydroxyacetone phosphate + Malonate semialdehyde  (cytosol)

98. methylmalonate semialdehyde dehydrogenase malonic semialdehyde, EC 1.2.1.27
   Coenzyme A + Malonate semialdehyde + Nicotinamide adenine dinucleotide -> Acetyl CoA + CO2 + Nicotinamide adenine dinucleotide reduced  (cytosol)
   Genes: STM4421

99. phosphotransacetylase, EC 2.3.1.8
   Acetyl CoA + Phosphate <-> Acetyl phosphate + Coenzyme A  (cytosol)
   Genes: eutD [STM2466] or pta [STM2338]

100. D mannonate hydrolyase, EC 4.2.1.8
   D Mannonate -> 2 Dehydro 3 deoxy D gluconate + H2O  (cytosol)
   Genes: STM3135

101. 2 Oxobutanoate formate lyase, EC 2.3.1, 2.3.1.54
   2 Oxobutanoate + Coenzyme A -> Formate + Propanoyl CoA  (cytosol)
   Genes: tdcE [STM3241] or (pflA [STM0970] and pflB [STM0973])

102. 6 phospho beta glucosidase, EC 3.2.1.86
   6 Phospho beta D glucosyl 1 4 D glucose + H2O -> D Glucose 6 phosphate + D Glucose  (cytosol)
   Genes: bglA [STM3051] or celF [STM1316]

103. phosphoglycolate phosphatase, EC 3.1.3.18
   2 Phosphoglycolate + H2O -> Glycolate + Phosphate  (cytosol)
   Genes: gph [STM3482]

104. phosphomannomutase, EC 5.4.2.8
   D Mannose 1 phosphate <-> D Mannose 6 phosphate  (cytosol)
   Genes: rfbK [STM2083] or cpsG [STM2104]

105. phosphopentomutase, EC 5.4.2.7
   alpha D Ribose 1 phosphate <-> alpha D Ribose 5 phosphate  (cytosol)
   Genes: deoB [STM4569]

106. ribokinase, EC 2.7.1.15
   ATP + D Ribose -> ADP + H + alpha D Ribose 5 phosphate  (cytosol)
   Genes: STM3793 or rbsK [STM3885]

107. L rhamnose isomerase, EC 5.3.1.14
   L Rhamnose <-> L Rhamnulose  (cytosol)
   Genes: rhaA [STM4046]

108. rhamnulokinase, EC 2.7.1.5
   ATP + L Rhamnulose -> ADP + H + L Rhamnulose 1 phosphate  (cytosol)
   Genes: rhaB [STM4047]

109. L tartrate dehydratase, EC 4.2.1.32
   L tartarate -> H2O + Oxaloacetate  (cytosol)
   Genes: STM3354 and STM3355

110. Tricarballylate oxidase
   tricarballylate + Ubiquinone 8 -> cis Aconitate + Ubiquinol 8  (cytosol)
   Genes: citB [STM0690] and STM0691

111. alpha alpha trehalase, EC 3.2.1.28
   H2O + Trehalose -> 2 D Glucose  (extra_organism)
   Genes: treA [STM1796]

112. xylose isomerase, EC 5.3.1.5
   D Xylose <-> D Xylulose  (cytosol)
   Genes: xylA [STM3661]

113. xylulokinase, EC 2.7.1.17
   ATP + D Xylulose -> ADP + H + D Xylulose 5 phosphate  (cytosol)
   Genes: xylB [STM3660]

114. xylose isomerase, EC 5.3.1.5
   D Fructose -> D Glucose  (cytosol)
   Genes: xylA [STM3661]

115. Amylomaltase maltotriose, EC 2.4.1.25
   Maltose + Maltotriose -> D Glucose + Maltotetraose  (cytosol)
   Genes: malQ [STM3513]

116. Amylomaltase maltotetraose, EC 2.4.1.25
   Maltose + Maltotetraose -> D Glucose + Maltopentaose  (cytosol)
   Genes: malQ [STM3513]

117. Amylomaltase maltopentaose, EC 2.4.1.25
   Maltose + Maltopentaose -> D Glucose + Maltohexaose  (cytosol)
   Genes: malQ [STM3513]

118. Amylomaltase maltohexaose, EC 2.4.1.25
   Maltose + Maltohexaose -> D Glucose + Maltoheptaose  (cytosol)
   Genes: malQ [STM3513]

119. Maltodextrin glucosidase maltoheptaose, EC 3.2.1.20
   H2O + Maltoheptaose -> D Glucose + Maltohexaose  (cytosol)
   Genes: malZ [STM0401]

120. Maltodextrin glucosidase maltohexaose, EC 3.2.1.20
   H2O + Maltohexaose -> D Glucose + Maltopentaose  (cytosol)
   Genes: malZ [STM0401]

121. Maltodextrin glucosidase maltopentaose, EC 3.2.1.20, 3.2.1.74
   H2O + Maltopentaose -> D Glucose + Maltotetraose  (cytosol)
   Genes: malZ [STM0401]

122. Maltodextrin glucosidase maltotetraose
   H2O + Maltotetraose -> D Glucose + Maltotriose  (cytosol)
   Genes: malZ [STM0401]

123. Maltodextrin glucosidase maltotriose, EC 3.2.1.20
   H2O + Maltotriose -> D Glucose + Maltose  (cytosol)
   Genes: malZ [STM0401]